Pathway: UMP biosynthesis via salvage pathway
Organism: Salmonella paratyphi A (strain ATCC 9150 / SARB42)

Class: Pyrimidine metabolism

Sub-pathway: UMP from uracil
Step 1 of 1: Uracil phosphoribosyltransferase, gene upp (SPA0369), UniProt Q5PNJ7, EC 2.4.2.9
  UMP + diphosphate = 5-phospho-alpha-D-ribose 1-diphosphate + uracil [RHEA:13017]
  Cofactors: Mg(2+)
  Regulation: Allosterically activated by GTP.
  Evidence for the pathway: by sequence model

Sub-pathway: UMP from uridine
Step 1 of 1: Uridine kinase, gene udk (SPA0744), UniProt Q5PDX6, EC 2.7.1.48
  uridine + ATP = UMP + ADP + H(+) [RHEA:16825]
  cytidine + ATP = CMP + ADP + H(+) [RHEA:24674]
  Location: Cytoplasm
  Evidence for the pathway: by sequence model
